Organism: Anaplasma phagocytophilum (strain HZ)

Member: Bifunctional protein FolD, gene folD (APH_0175), UniProt Q2GLF2, EC 1.5.1.5, 3.5.4.9
  (6R)-5,10-methylene-5,6,7,8-tetrahydrofolate + NADP(+) = (6R)-5,10-methenyltetrahydrofolate + NADPH [RHEA:22812]
  (6R)-5,10-methenyltetrahydrofolate + H2O = (6R)-10-formyltetrahydrofolate + H(+) [RHEA:23700]
  Evidence for the pathway: by sequence model
Member: Serine hydroxymethyltransferase, gene glyA (APH_0154), UniProt Q2GLH3, EC 2.1.2.1
  (6R)-5,10-methylene-5,6,7,8-tetrahydrofolate + glycine + H2O = (6S)-5,6,7,8-tetrahydrofolate + L-serine [RHEA:15481]
  Cofactors: pyridoxal 5'-phosphate
  Location: Cytoplasm
  Evidence for the pathway: by sequence model

Pathway: tetrahydrofolate interconversion (one-carbon metabolism) in Anaplasma phagocytophilum (strain HZ).
